EC 3.1.3.9: glucose-6-phosphatase (BRENDA) (part 2 of 4)
Reaction: D-glucose 6-phosphate + H2O = D-glucose + phosphate

Bode, A.M.; Foster, J.D.; Nordlie, R.C. Glyconeogenesis from L-proline involves metabolite inhibition of the glucose-6-phosphatase system (1992), J. Biol. Chem., 267, 2860-2863.
Organisms: Rattus norvegicus
Substrates and products: D-glucose 6-phosphate + H2O -> D-glucose + phosphate
Inhibitors (-): a Pro metabolite inhibits glucose 6-phosphate hydrolysis and thus directs glucose 6-phosphate away from glucose production and towards glycogen
Source tissue: liver

Fulceri, R.; Gamerucci, A.; Scott, H.M.; Giunti, R.; Burchell, A.; Benedetti, A. Fatty acyl-CoA esters inhibit glucose-6-phosphatase in rat liver microsomes (1995), Biochem. J., 307, 391-397.
Organisms: Rattus norvegicus
Substrates and products: D-glucose 6-phosphate + H2O -> D-glucose + phosphate
Inhibitors (-): Arachidonoyl-CoA; behenoyl-CoA; CoA (inhibits enzyme activity in intact microsomes); oleoyl-CoA; palmitoyl-CoA (inhibits enzyme activity in intact microsomes); stearoyl-CoA
Localisation: microsome
Source tissue: liver

Aiston, S.; Trinh, K.Y.; Lange, A.J.; Newgard, C.B.; Agius, L. Glucose-6-phosphatase overexpression lowers glucose 6-phosphate and inhibits glycogen synthesis and glycolysis in hepatocytes without affecting glucokinase translocation (1999), J. Biol. Chem., 274, 24559-24566.
Organisms: Rattus norvegicus
Natural substrates and products: the main regulatory function of the enzyme is to buffer the glucose 6-phosphate concentration. Hyperglycemia stimulates glucose-6-phosphatase gene transcription
Substrates and products: D-glucose 6-phosphate + H2O -> D-glucose + phosphate

Arion, W.J.; Canfield, W.K.; Callaway, E.S.; Burger, H.J.; Hemmerle, H.; Schubert, G.; Herling, A.W.; Oekonomopulos, R. Direct evidence for the involvement of two glucose 6-phosphate-binding sites in the glucose-6-phosphatase activity of intact liver microsomes (1998), J. Biol. Chem., 273, 6223-6227.
Organisms: Rattus norvegicus
Substrates and products: D-glucose 6-phosphate + H2O -> D-glucose + phosphate
Inhibitors (-): S5627 (potent linear competitive inhibitor of the translocase component of the multicomponent hepatic glucose 6-phosphatase system)
Localisation: microsome
Source tissue: liver

Mithieux, G.; Vega, F.V.; Riou, J.P. The liver glucose-6-phosphatase of intact microsomes is inhibited and displays sigmoid kinetics in the presence of alpha-ketoglutarate-magnesium and oxaloacetate-magnesium chelates (1990), J. Biol. Chem., 265, 20364-20368.
Organisms: Rattus norvegicus
Substrates and products: D-glucose 6-phosphate + H2O -> D-glucose + phosphate
Inhibitors (-): 2-oxoglutarate (in complex with Mg2+, inhibition at low substrate concentrations, inhibition of the translocase component of the glucose 6-phosphatase system); oxaloacetate (in complex with Mg2+, inhibition at low substrate concentrations, inhibition of the translocase component of the glucose 6-phosphatase system)
Localisation: microsome
Source tissue: liver

Speth, M.; Schulze, H.U. Protease inhibitors but not proteases inhibit the glucose-6-phosphatase of native rat liver microsomes (1992), Biochem. Biophys. Res. Commun., 183, 590-597.
Organisms: Rattus norvegicus
Substrates and products: D-glucose 6-phosphate + H2O -> D-glucose + phosphate
Inhibitors (-): tosyl-L-Lys-chloromethyl ketone (inactivation of the enzyme in intact microsomes, no effect on enzyme in deoxycholate-modified microsomes); tosyl-L-Phe-chloromethyl ketone (inactivation of the enzyme in intact microsomes, no effect on enzyme in deoxycholate-modified microsomes)
Localisation: microsome
Source tissue: liver
Stability: the native, intact microsomal membrane enzyme is not accessible to proteolytic attack from the cytoplasmic surface

Simon, C.; Herling, A.W.; Preibisch, G.; Burger, H.J. Upregulation of hepatic glucose 6-phosphatase gene expression in rats treated with an inhibitor of glucose-6-phosphatase translocase (2000), Arch. Biochem. Biophys., 373, 418-428.
Organisms: Rattus norvegicus
Natural substrates and products: the multicomponent hepatic glucose 6-phosphatase system catalyzes the terminal step of the hepatic glucose production and plays a role in the regulation of blood glucose
Substrates and products: D-glucose 6-phosphate + H2O -> D-glucose + phosphate
Inhibitors (-): S3483 (reversible inhibitor of the translocase component of the multicomponent hepatic glucose 6-phosphatase system)

Grant, A.; MacGregor, A.M.; Burchell, A. Characterization of glucose-6-phosphatase in hepatocytes. Effects of amiloride and pentamidine (1991), Biochem. Pharmacol., 42, S27-S32.
Organisms: Rattus norvegicus
Substrates and products: D-glucose 6-phosphate + H2O -> D-glucose + phosphate
Inhibitors (-): amiloride; Pentamidine
Localisation: endoplasmic reticulum (the enzyme is situated inside the lumen of the endoplasmic reticulum); microsome
Source tissue: liver (hepatocytes)

Clottes, E.; Middleditch, C.; Burchell, A. Rat liver glucose-6-phosphatase system: light scattering and chemical characterization (2002), Arch. Biochem. Biophys., 408, 33-41.
Organisms: Rattus norvegicus
Natural substrates and products: D-glucose 6-phosphate + H2O -> D-glucose + phosphate (the enzyme is required for the final steps of glycogenolysis and gluconeogenesis)
Substrates and products: D-glucose 6-phosphate + H2O -> D-glucose + phosphate
Inhibitors (-): 2-nitro-5-thiocyano-benzoic acid; 4-maleimidylstilbene-2,2'-disulfonic acid; 5-((((iodoacetyl)amino)ethyl)amino)naphthalene-1-sulfonic acid; DTNB; NEM; p-hydroxy mercury-phenylsulfonate; p-hydroxy mercurybenzoic acid
Ki: 0.5 mM for NEM; 0.5 mM for 4-maleimidylstilbene-2,2'-disulfonic acid; 0.6 mM for DTNB; 0.8 mM for 5-((((iodoacetyl)amino)ethyl)amino)naphthalene-1-sulfonic acid; 2 mM for 2-nitro-5-thiocyano-benzoic acid
Localisation: endoplasmic reticulum membrane; microsome
Source tissue: liver
Post-translational modification: chemical modification of thiol groups belonging to proteins involved in the enzyme system by DTNB, NTCB and IAEDANS decrease the enzyme activity, the incubation with phosphate preventes the loss of activity, the addition of 2-mercaptoethanol allows a 50% restoration of the initial activity, however chemical modification of thiol groups by pHMPS, pHMB, AMSDS and NEM decrease the enzyme activity
Subunits: the enzyme is multiprotein system, the transmembrane catalytic subunit and the D-glucose 6-phosphate translocase have reactive thiol groups facing the cytosol

von Groote-Bidlingmaier, F.; Schmoll, D.; Orth, H.M.; Joost, H.G.; Becker, W.; Barthel, A. DYRK1 is a co-activator of FKHR (FOXO1a)-dependent glucose-6-phosphatase gene expression (2003), Biochem. Biophys. Res. Commun., 300, 764-769.
Organisms: Rattus norvegicus
Natural substrates and products: D-glucose 6-phosphate + H2O -> D-glucose + phosphate (enzyme is one of the rate-limiting enzymes of hepatic glucogenesis)
Substrates and products: D-glucose 6-phosphate + H2O -> D-glucose + phosphate
Cloning: the expression of enzyme is transactivated by the transcription factor FKHR, DYRK1 is a specific co activator of FKHR

Goh, B.H.; Efendic, S.; Khan, A.; Portwood, N. Evidence for the expression of both the hydrolase and translocase components of hepatic glucose-6-phosphatase in murine pancreatic islets (2003), Biochem. Biophys. Res. Commun., 307, 935-941.
Organisms: Mus musculus
Natural substrates and products: D-glucose 6-phosphate + H2O -> D-glucose + phosphate (the enzyme is required for the final steps of glycogenolysis and gluconeogenesis)
Substrates and products: D-glucose 6-phosphate + H2O -> D-glucose + phosphate
Source tissue: liver
Cloning: the expression of hepatic enzyme catalytic subunit in pancreatic islets is studied

Van Schaftingen, E.; Gerin, I. The glucose-6-phosphatase system (2002), Biochem. J., 362, 513-532.
Organisms: Homo sapiens, Mus musculus, Rattus norvegicus
Reaction and mechanism: D-glucose 6-phosphate + H2O = D-glucose + phosphate (reaction mechanism: substrate-transport model) [Homo sapiens]
Natural substrates and products: D-glucose 6-phosphate + H2O -> D-glucose + phosphate (the enzyme plays a important role of providing D-glucose during starvation) [Homo sapiens]
Substrates and products: D-glucose 6-phosphate + H2O -> D-glucose + phosphate [Mus musculus, Homo sapiens, Rattus norvegicus]; D-mannose 6-phosphate + H2O -> D-mannose + phosphate [Homo sapiens]
Activators (+): D-glucose (elevated concentration, D-glucose may play a direct role as a stimulator of enzyme expression) [Homo sapiens]; dexamethasone (in cultured hepatoma cells) [Rattus norvegicus]; glycocorticoids (injection of glycocorticoids in vivo increases to a modestextent the activity of enzyme in the livers of control and adrenalectomized rats) [Rattus norvegicus]
Inhibitors (-): 3-Mercaptopicolinic acid (inhibitor of D-glucose 6-phosphate translocase) [Homo sapiens]; 4,4'-di-isothiocyanostilbene-2,2'-disulphonate (inhibitor of D-glucose 6-phosphate translocase) [Homo sapiens]; chlorogenic acid (inhibitor of D-glucose 6-phosphate translocase) [Homo sapiens]; D-glucose (non-competitive inhibitor, irrespective of the presence of detergents) [Homo sapiens]; Insulin (insulin causes a decrease in the activity of enzyme in the liver in vivo) [Homo sapiens]; kodaistatin A (A and C) [Homo sapiens]; The enzyme is inhibited by several amphiphilic compounds, such as fatty acids and acyl-CoAs, but the physioligal significance is questionable, since the liver contains a fatty-acyl CoA binding protein, which may well prevent this effect. Some thiol reagents inhibit enzyme activity much more in intact than in disrupted microsomes. [Homo sapiens]; mumbaistatin [Homo sapiens]; phosphate (non-competitive inhibition in intact microsomes, but competitive in the presence of detergents) [Homo sapiens]; tosyl-lysyl-chloromethane (inhibitor of D-glucose 6-phosphate translocase) [Homo sapiens]; tosylphenylalanylchloromethane (inhibitor of D-glucose 6-phosphate translocase) [Homo sapiens]; tungstate [Homo sapiens]; vanadate [Homo sapiens]
Ki: 0.001-0.007 mM for tungstate (in detergent treated microsomes) [Homo sapiens]; 0.0022 mM for vanadate (in detergent treated microsomes) [Homo sapiens]; 0.0056 mM for vanadate (in intact microsomes) [Homo sapiens]; 0.01-0.025 mM for tungstate (in intact microsomes) [Homo sapiens]; 0.035 mM for 4,4'-di-isothiocyanostilbene-2,2'-disulphonate [Homo sapiens]; 0.5 mM for chlorogenic acid [Homo sapiens]; 50-200 mM for D-glucose [Homo sapiens]
KM: 2-3 mM for D-glucose 6-phosphate [Homo sapiens]
Localisation: endoplasmic reticulum (lumen) [Homo sapiens]; membrane (membrane topology: a model with six transmembrane domains are first propsed, but has been superseded by a model with nine transmembrane domains) [Homo sapiens]; microsome [Homo sapiens]
Source tissue: astrocyte (low enzyme activities) [Homo sapiens]; hepatoma cell [Rattus norvegicus]; kidney (cortex) [Mus musculus, Homo sapiens]; kidney (cortex, both mRNA and activity of enzyme appear during the first days of extratrauterine life, reaching a maximum after 2-3 weeks) [Rattus norvegicus]; liver [Mus musculus, Homo sapiens]; liver (enzyme activities greatly increases in rat liver around birth, the activities appears to be less specific in extracts of fetal liver enzyme than of adult liver) [Rattus norvegicus]; the enzyme is expressed in beta-cells of pancreatic islets and in intestinal musoca, most particulary in the starved and diabetic states [Mus musculus, Homo sapiens, Rattus norvegicus]; placenta (syncytiotrophoblasts) [Homo sapiens]; skeletal muscle (low enzyme activities) [Homo sapiens]
Subunits: a 50000 Da protein is identified as D-glucose 6-phosphate translocase [Rattus norvegicus]; a 55000 Da protein is identified as D-glucose 6-phosphate translocase [Homo sapiens]
Oxidation stability: The treatment with detergents, wheter anionic, cationic or neutral, modestly stimulates the hydrolysis of D-glucose 6-phosphate, but considerably increases the phosphatase activity on other substrates, such as mannose 6-phosphate [Homo sapiens]
Cloning: cloning of two principal constituents: the catalytic subunit and D-glucose 6-phosphate translocase, expression studies in COS cells [Homo sapiens]
Application: medicine (the enzyme deficiency is responsible for glycogen storage disease type I, starvation and diabetes cause a 2-3fold increase in enzyme activity in the liver) [Homo sapiens]

Benedetti, A.; Fulceri, R.; Allan, B.B.; Houston, P.; Sukhodub, A.L.; Marcolongo, P.; Ethell, B.; Burchell, B.; Burchell, A. Histone 2A stimulates glucose-6-phosphatase activity by permeabilization of liver microsomes (2002), Biochem. J., 367, 505-510.
Organisms: Rattus norvegicus
Natural substrates and products: D-glucose 6-phosphate + H2O -> D-glucose + phosphate (the enzyme catalyses the terminal reaction of gluconegenesis and glycogenolysis and plays a major role in the contol of blood glucose levels)
Substrates and products: D-glucose 6-phosphate + H2O -> D-glucose + phosphate
Activators (+): alamethicin; deoxycholate; HECAMEG; Histone 2A (stimulates enzyme activity by permeabilizing the microsomal membrane); Lubrol
Inhibitors (-): EGTA (inhibits enzyme activity in histone 2A-treated or alamethicin-treated microsomes, but has little effect on enzyme activity in intact microsomes)
Localisation: microsome
Source tissue: liver

Kelmer-Bracht, A.M.; Santos, C.P.; Ishii-Iwamoto, E.L.; Broetto-Biazon, A.C.; Bracht, A. Kinetic properties of the glucose 6-phosphatase of the liver from arthritic rats (2003), Biochim. Biophys. Acta, 1638, 50-56.
Organisms: Rattus norvegicus
Natural substrates and products: D-glucose 6-phosphate + H2O -> D-glucose + phosphate
KM: the KM is decreased in arthritic rats in comparison to control rats
Specific activity: 0.047 µmol/min/mg (arthritic rats); 0.095 µmol/min/mg (control rats)
Localisation: microsome
Source tissue: liver (of arthritic and control rats in the fed and fast states)
Application: medicine (arthritic rats present reduced activities of the hepatic enzyme)

Madsen, P.; Jakobsen, P.; Westergaard, N. N,N-dibenzyl-N'-benzylidenehydrazines: potent competitive glucose-6-phosphatase catalytic enzyme inhibitors (2001), Bioorg. Med. Chem. Lett., 11, 2165-2167.
Organisms: Sus scrofa
Natural substrates and products: D-glucose 6-phosphate + H2O -> D-glucose + phosphate (enzyme catalyses the final step in both glycogenolysis and glyconeogenesis)
Substrates and products: D-glucose 6-phosphate + H2O -> D-glucose + phosphate
Inhibitors (-): 3,4-dichlorobenzaldehyde dibenzylhydrazone; 3-methoxybenzaldehyde dibenzylhydrazone; 4-chlorobenzaldehyde dibenzylhydrazone; 4-hydroxybenzaldehyde dibenzylhydrazone; 4-methoxybenzaldehyde dibenzylhydrazone; 5-chlorotetrahydrothiophene-2-carbaldehyde dibenzylhydrazone; 5-ethyltetrahydrofuran-2-carbaldehyde dibenzylhydrazone; benzaldehyde dibenzylhydrazone; isonicotinaldehyde dibenzylhydrazone; a series of N,N-dibenzyl-NĀ-benzylidnenhydrazine represent a novel class of potent competivitve D-glucose-6-phosphatase catalytic inhibitors using disrupted microsomes; nicotinaldehyde dibenzylhydrazone; pyridine-2-carbaldehyde dibenzylhydrazone; tetrahydrofuran-2-carbaldehyde dibenzylhydrazone; tetrahydrothiophene-2-carbaldehyde dibenzylhydrazone
Ki: 0.00011 mM for 5-chlorotetrahydrothiophene-2-carbaldehyde dibenzylhydrazone; 0.00014 mM for 4-methoxybenzaldehyde dibenzylhydrazone; 0.00015 mM for 4-chlorobenzaldehyde dibenzylhydrazone; 0.00045 mM for 3-methoxybenzaldehyde dibenzylhydrazone; 0.000704 mM for tetrahydrofuran-2-carbaldehyde dibenzylhydrazone; 0.00096 mM for benzaldehyde dibenzylhydrazone; 0.00096 mM for tetrahydrothiophene-2-carbaldehyde dibenzylhydrazone; 0.00128 mM for 3,4-dichlorobenzaldehyde dibenzylhydrazone; 0.00154 mM for 4-hydroxybenzaldehyde dibenzylhydrazone; 0.0064 mM for pyridine-2-carbaldehyde dibenzylhydrazone; 0.011 mM for isonicotinaldehyde dibenzylhydrazone; 0.021 mM for 5-ethyltetrahydrofuran-2-carbaldehyde dibenzylhydrazone; 0.237 mM for nicotinaldehyde dibenzylhydrazone
Localisation: microsome
Source tissue: liver
Application: medicine (inhibitors of liver enzyme involved in either glycogenolysis or glyconeogenesis ara potential targets for development of new drugs as alternatives to the existing treatments of type 2 diabetes)

Westergaard, N.; Madsen, P.; Lundbeck, J.M.; Jakobsen, P.; Varming, A.; Andersen, B. Identification of two novel and potent competitive inhibitors of the glucose-6-phosphatase catalytic protein (2002), Diabetes Obes Metab., 24, 96-105.
Organisms: Rattus norvegicus, Sus scrofa
Inhibitors (-): 4-methoxyphenyl-[4-(4-methoxyphenyl)-4,5,6,7-tetrahydrothieno[3,2-c]pyridin-5-yl]methanone [Rattus norvegicus, Sus scrofa]; 4-methoxyphenyl-[4-(4-trifluoromethoxyphenyl)-4,5,6,7-tetrahydrothieno[3,2-c]pyridin-5-yl]methanone [Rattus norvegicus, Sus scrofa]
Ki: 0.00027 mM for 4-methoxyphenyl-[4-(4-methoxyphenyl)-4,5,6,7-tetrahydrothieno[3,2-c]pyridin-5-yl]methanone (disrupted microsomes) [Sus scrofa]; 0.00029 mM for 4-methoxyphenyl-[4-(4-trifluoromethoxyphenyl)-4,5,6,7-tetrahydrothieno[3,2-c]pyridin-5-yl]methanone (disrupted microsomes) [Sus scrofa]; 0.00061 mM for 4-methoxyphenyl-[4-(4-methoxyphenyl)-4,5,6,7-tetrahydrothieno[3,2-c]pyridin-5-yl]methanone (intact microsomes) [Sus scrofa]; 0.00063 mM for 4-methoxyphenyl-[4-(4-trifluoromethoxyphenyl)-4,5,6,7-tetrahydrothieno[3,2-c]pyridin-5-yl]methanone (intact microsomes) [Sus scrofa]; 0.00121 mM for 4-methoxyphenyl-[4-(4-trifluoromethoxyphenyl)-4,5,6,7-tetrahydrothieno[3,2-c]pyridin-5-yl]methanone (disrupted microsomes) [Rattus norvegicus]; 0.00154 mM for 4-methoxyphenyl-[4-(4-methoxyphenyl)-4,5,6,7-tetrahydrothieno[3,2-c]pyridin-5-yl]methanone (disrupted microsomes) [Rattus norvegicus]; 0.0033 mM for 4-methoxyphenyl-[4-(4-methoxyphenyl)-4,5,6,7-tetrahydrothieno[3,2-c]pyridin-5-yl]methanone (intact microsomes) [Rattus norvegicus]; 0.004 mM for 4-methoxyphenyl-[4-(4-trifluoromethoxyphenyl)-4,5,6,7-tetrahydrothieno[3,2-c]pyridin-5-yl]methanone (intact microsomes) [Rattus norvegicus]
Localisation: microsome (intact and disrupted) [Rattus norvegicus, Sus scrofa]
Source tissue: hepatocyte [Rattus norvegicus]; liver [Rattus norvegicus, Sus scrofa]

Foster, J.D.; Nordlie, R.C. The biochemistry and molecular biology of the glucose-6-phosphatase system (2002), Exp. Biol. Med., 227, 601-608.
Organisms: Homo sapiens
Reaction and mechanism: D-glucose 6-phosphate + H2O = D-glucose + phosphate (two proposed concepts of structure-function relationships for enzyme, According to the substrate transport-catalytic unit concept, enzyme is a multicomponent system consisting of a fairly non-specific catalytic unit with its active site located on the lumental side of endoplasmic reticulum, and at least three transmembrane-spanning translocases that confer specificity to this system by allowing selective substrates/products access to, or egress from, the sequestered catalytic unit. According to the combined conformational flexibility-substrate transport concept, enzyme is a multifunctional enzyme embedded within the endoplasic reticulum membrane that possess both catalytic and substrate/product transport activities.)
Natural substrates and products: D-glucose 6-phosphate + H2O -> D-glucose + phosphate (enzyme system is required in hepatic D-glucose phosphorylation)
Substrates and products: D-glucose 6-phosphate + H2O -> D-glucose + phosphate
Localisation: endoplasmic reticulum; membrane; microsome
Subunits: enzyme is multicomponent system, a 36000 Da enzyme catalytic subunit and a 46000 Da D-glucose 6-phosphate transporter component
Cloning: enzyme catalytic subunit and D-glucose 6-phosphate transporter component
Application: medicine (the enzyme catalytic unit is a therapeutic target for the treatment of type 2 diabetes, and the putative D-glucose 6-phosphate transporter component of the system has become a therapeutic target as well)

Guionie, O.; Clottes, E.; Stafford, K.; Burchell, A. Identification and characterisation of a new human glucose-6-phosphatase isoform (2003), FEBS Lett., 551, 159-164.
Organisms: Homo sapiens, Rattus norvegicus
Protein: G6PC3 (Q9BUM1) [Homo sapiens]
Substrates and products: 2-Deoxy-D-glucose 6-phosphate + H2O -> 2-Deoxy-D-glucose + phosphate (a better substrate in disrupted vesicles at pH 5.5 and pH 6.5) [Homo sapiens]; 2-Deoxy-D-glucose 6-phosphate + H2O -> 2-Deoxy-D-glucose + phosphate (only in disrupted vesicles) [Rattus norvegicus]; D-glucose 6-phosphate + H2O -> D-glucose + phosphate [Homo sapiens]; D-glucose 6-phosphate + H2O -> D-glucose + phosphate (best substrate in disrupted and not disrupted vesicles at pH 5.5 and pH 6.5) [Rattus norvegicus]; p-nitrophenyl phosphate + H2O -> p-nitrophenol + phosphate [Rattus norvegicus]; p-nitrophenyl phosphate + H2O -> p-nitrophenol + phosphate (best substrate in disrupted and not disrupted vesicles at pH 5.5 and pH 6.5) [Homo sapiens]
KM: 0.3 mM for D-glucose 6-phosphate (pH 6.5, in disrupted vesicles) [Rattus norvegicus]; 0.5 mM for D-glucose 6-phosphate (pH 5.5, in disrupted vesicles) [Rattus norvegicus]; 1 mM for D-glucose 6-phosphate (pH 5.5, in disrupted vesicles) [Homo sapiens]; 1.3 mM for D-glucose 6-phosphate (pH 6.5, in not disrupted vesicles) [Rattus norvegicus]; 2 mM for D-glucose 6-phosphate (pH 6.5, in disrupted vesicles) [Homo sapiens]; 4.1 mM for D-glucose 6-phosphate (pH 5.5, in not disrupted vesicles) [Homo sapiens]; 4.3 mM for D-glucose 6-phosphate (pH 6.5, in not disrupted vesicles) [Homo sapiens]; 5.1 mM for D-glucose 6-phosphate (pH 5.5, in not disrupted vesicles) [Rattus norvegicus]
Localisation: endoplasmic reticulum [Homo sapiens]; microsome [Rattus norvegicus]
Source tissue: brain (expression of G6PC3 isoform) [Homo sapiens]; heart (expression of G6PC3 isoform) [Homo sapiens]; kidney (expression of G6PC1 and G6PC3 isoforms) [Homo sapiens]; liver [Rattus norvegicus]; liver (expression of G6PC1 isoform) [Homo sapiens]; placenta (expression of G6PC3 isoform) [Homo sapiens]; skeletal muscle (expression of G6PC3 isoform) [Homo sapiens]
Subunits: structure comparison of G6PC1 and G6PC3 isoforms [Homo sapiens]
Molecular weight: 38730 Da (calculation from sequence of cDNA) [Homo sapiens]
pH optimum: 6 (in disruptes vesicles) [Homo sapiens]; 6.5 (in disruptes vesicles) [Rattus norvegicus]
pI: 8.5 [Homo sapiens]
Cloning: enzyme isoform of brain: G6PC3 [Homo sapiens]

Ghosh, A.; Shieh, J.J.; Pan, C.J.; Sun, M.S.; Chou, J.Y. The Catalytic Center of Glucose-6-phosphatase (2002), J. Biol. Chem., 277, 32837-32842.
Organisms: Homo sapiens
Reaction and mechanism: D-glucose 6-phosphate + H2O = D-glucose + phosphate (reaction mechanism, His176 is the amino acid in enzyme that acts as the nucleophile forming the phosphohistidine-enzyme intermediate during catalysis)
Natural substrates and products: D-glucose 6-phosphate + H2O -> D-glucose + phosphate (key enzyme in D-glucose homeostasis)
Substrates and products: D-glucose 6-phosphate + H2O -> D-glucose + phosphate
Specific activity: 0.102 µmol/min/mg (activity using pSVL expression system); 1.268 µmol/min/mg (activity using adenoviral expression system)
Localisation: endoplasmic reticulum (the enzyme is anchored by nine transmembrane helices); microsome
Variants: H119A (mutation inactivates the phosphatase); H176A (mutation inactivates the phosphatase); H179A (mutation completely abolishes the enzyme activity); H197T (no significant change of enzyme activity); H252A (no significant change of enzyme activity); H307A (no significant change of enzyme activity); H353A (no significant change of enzyme activity); H52A (no significant change of enzyme activity); H9A (no significant change of enzyme activity); K76N (mutation inactivates the phosphatase); R170Q (mutation inactivates the phosphatase); R83C (mutation inactivates the phosphatase)
Molecular weight: 40000 Da (Western blot analysis)
Purification: the phosphate-enzyme intermediate
Application: medicine (deficiency in enzyme causes glycogen storage disease type 1, and s large number of enzyme mutations is identified in glycogen storage disease type 1a patients)

Shieh, J.J.; Terzioglu, M.; Hiraiwa, H.; Marsh, J.; Pan, C.J.; Chen, L.Y.; Chou, J.Y. The molecular basis of glycogen storage disease type 1a: structure and function analysis of mutations in glucose-6-phosphatase (2002), J. Biol. Chem., 277, 5047-5053.
Organisms: Homo sapiens
Natural substrates and products: D-glucose 6-phosphate + H2O -> D-glucose + phosphate
Localisation: endoplasmic reticulum (enzyme is anchored by nine transmembrane helices)
Variants: structure and function studies of the 48 missence mutations and the F327 codon deletion mutation: the 5 active site mutations and 22 of 31 helical mutations completely abolish enzyme activity, but only 5 of the 13 nonhelical mutants are devoid of activity, a data base of residual enzymatic activity retained by enzyme mutants is obtained
Molecular weight: 41000 Da (Western blot analysis)
Application: medicine (deficiency in enzyme causes glycogen storage disease type 1a)

Ghosh, A.; Shieh, J.J.; Pan, C.J.; Chou, J.Y. Histidine 167 is the phosphate acceptor in glucose-6-phosphatase-b forming a phosphohistidine enzyme intermediate during catalysis (2004), J. Biol. Chem., 279, 12479-12483.
Organisms: Homo sapiens
Reaction and mechanism: D-glucose 6-phosphate + H2O = D-glucose + phosphate (The enzyme family comprises two active isozyme: the D-glucose 6-phosphatase-alpha, in which is His176 the amino acid in enzyme that acts as the nucleophile forming the phosphohistidine-enzyme intermediate during catalysis and the D-glucose 6-phosphatase-alpha, in which is His167 the amino acid in enzyme that acts as the nucleophile forming the phosphohistidine-enzyme intermediate during catalysis. Both enzyme-alpha and enzyme-beta couple with the D-glucose 6-phosphate transporter to form an active enzyme complex)
Natural substrates and products: D-glucose 6-phosphate + H2O -> D-glucose + phosphate
Localisation: endoplasmic reticulum (lumen, the enzyme-alpha and the enzyme-beta are anchored by nine transmembrane helices); membrane
Source tissue: intestine; kidney; liver
Purification: the phosphate-enzyme-beta intermediate

Plewka, A.; Kaminski, M.; Plewka, D.; Nowaczyk, G. Glucose-6-phosphatase and age: biochemical and histochemical studies (2000), Mech. Ageing Dev., 113, 49-59.
Organisms: Rattus norvegicus
Protein: the rats are divided into the follwing age groups: 0.5, 1,2.4.8.12.20 and 28 month of age
Natural substrates and products: D-glucose 6-phosphate + H2O -> D-glucose + phosphate
Activators (+): beta-naphthoflavone (the activation in dependence on the age of rats is studied); dexamethasone (the activation in dependence on the age of rats is studied)
Inhibitors (-): Phenobarbital (the inhibition in dependence on the age of rats is studied)
Specific activity: the activity increases up to the 20th month of rat life and then decreases rapidly
Source tissue: liver

Hornbuckle, L.A.; Everett, C.A.; Martin, C.C.; Gustavson, S.S.; Svitek, C.A.; Oeser, J.K.; Neal, D.W.; Cherrington, A.D.; O'Brien, R.M. Selective stimulation of G-6-Pase catalytic subunit but not G-6-P transporter gene expression by glucagon in vivo and cAMP in situ (2004), Am. J. Physiol., 286, E795-E808.
Organisms: Canis lupus familiaris
Protein: female and male mongrel dogs
Natural substrates and products: D-glucose 6-phosphate + H2O -> D-glucose + phosphate (the enzyme catalytic subunit expression is regulated independently from the glucose-6-phosphate transporter expression by metabolites, overview)
Substrates and products: D-glucose 6-phosphate + H2O -> D-glucose + phosphate
Activators (+): selective stimulation of expression by glucagon in vivo and cAMP in situ, of recombinant enzyme catalytic subunit expressed in human Hep-G2 cells or native enzyme catalytic subunit in pancreatic-clamped or liver-clamped, euglycemic conscious dogs, overview
Source tissue: liver; pancreas
Cloning: transient expression of the catalytic subunit in Hep-G2 cells
Names used: G-6-Pase

Meton, I.; Caseras, A.; Fernandez, F.; Baanante, I.V. Molecular cloning of hepatic glucose-6-phosphatase catalytic subunit from gilthead sea bream (Sparus aurata): response of its mRNA levels and glucokinase expression to refeeding and diet composition (2004), Comp. Biochem. Physiol. B, 138, 145-153.
Organisms: Sparus aurata
Protein: Q98UF8 (gilthead sea bream)
Natural substrates and products: D-glucose 6-phosphate + H2O -> D-glucose + phosphate (dietary regulation of the enzyme in the liver glucose metabolism, overview)
Substrates and products: D-glucose 6-phosphate + H2O -> D-glucose + phosphate
Source tissue: liver
Subunits: x * 39251, catalytic subunit, amino acid sequence calculation
Molecular weight: 39251 Da (x * 39251, catalytic subunit, amino acid sequence calculation)
Cloning: DNA and amino acid sequence determination and analysis of the gene encoding the catalytic subunit, amino acid sequence alignment, expression of the catalytic subunit
Names used: G6Pase

Kuang, Y.; Schomisch, S.J.; Chandramouli, V.; Lee, Z. Hexokinase and glucose-6-phosphatase activity in woodchuck model of hepatitis virus-induced hepatocellular carcinoma (2006), Comp. Biochem. Physiol. C, 143, 225-231.
Organisms: Marmota monax
Protein: female woodchuck
Natural substrates and products: D-glucose 6-phosphate + H2O => D-glucose + phosphate (key enzyme in glucose metabolism); reduced enzyme activity in woodchuck model of hepatitis virus-induced hepatocellular carcinoma, overview
Substrates and products: 2-deoxy-2-fluoro-D-glucose 6-phosphate + H2O => 2-deoxy-2-fluoro-D-glucose + phosphate (18F-labeled model substrate); 2-deoxy-2-fluoro-D-glucose-6-phosphate + H2O -> 2-deoxy-2-fluoro-D-glucose + phosphate; D-glucose 6-phosphate + H2O => D-glucose + phosphate
KM: kinetics and in vivo assay development
Specific activity: activity in woodchuck model of hepatitis virus-induced hepatocellular carcinoma; 0.021-0.066 µmol/min/mg (activity in hepatocellular carcinoma); 0.114-0.239 µmol/min/mg (activity in healthy normal liver)
Localisation: microsome
Source tissue: hepatoma cell (hepatitis virus-induced hepatocellular carcinoma); liver (enzyme activity in healthy and aged liver, activities in different liver regions); liver (the woodchuck model of hepatocellular carcinoma has significantly decreased levels of G6Pase compared to healthy woodchuck. Significant differences in G6Pase activity between hepatocellular carcinoma liver region and surrounding normal liver region in the same woodchuck model of hepatocellular carcinoma)
pH optimum: 6.5 (assay at)
Temperature optimum: 37 °C (assay at)
Names used: G6Pase; glucose-6-phosphatase

Wang, D.; Wei, Y.; Schmoll, D.; Maclean, K.N.; Pagliassotti, M.J. Endoplasmic reticulum stress increases glucose-6-phosphatase and glucose cycling in liver cells (2006), Endocrinology, 147, 350-358.
Organisms: Rattus norvegicus
Protein: male Wistar rats
Natural substrates and products: endoplasmic stress may play a role in diabetes, and it results in increased enzyme activity in the liver, overview
Activators (+): endoplasmic stress, induced by treatment of hepatocytes with tunicamycin and thapsigargin, leads to induction of enzyme activity in hepatocytes, overview
Localisation: endoplasmic reticulum
Source tissue: H4IIE cell (liver cell); hepatocyte (primary); liver
Cloning: expression of the enzyme in H4IIE cells, determination of promoter activity and regulation, influences on enzyme expression by e.g. tunicamycin and thapsigargin, overview
Names used: G6Pase

Jang, W.; Gomer, R.H. Exposure of cells to a cell number-counting factor decreases the activity of glucose-6-phosphatase to decrease intracellular glucose levels in Dictyostelium discoideum (2005), Eukaryot. Cell, 4, 72-81.
Organisms: Dictyostelium discoideum
Protein: wild-type strain AX4 and several mutant strains
Natural substrates and products: D-glucose 6-phosphate + H2O -> D-glucose + phosphate (the enzyme is the key enzyme of the gluconeogenesis pathway, and is positively regulated by a extracellular multipolypeptide complex called counting factor, CF, or the CF component coutin, respectively, while the glucokinase activity is inhibited by CF, regulation overview); cells of Dictyostelium discoideum form groups of about 20000 cells. The group size is regulated in part by a negative feedback pathway mediated by a secreted multipolypeptide complex called counting factor. It appears that part of the counting factor signal transduction pathway involves inhibiting the activity of glucose-6-phosphatase, decreasing intracellular glucose levels and affecting the levels of other metabolites, to regulate group size
Substrates and products: D-glucose 6-phosphate + H2O -> D-glucose + phosphate
Activators (+): the enzyme is positively regulated by a secreted multipolypeptide complex called counting factor, CF, or the CF component coutin, respectively
KM: 2.1 mM for D-glucose 6-phosphate (pH 7.5, wild-type enzyme); 2.1 mM for D-glucose 6-phosphate (pH 7.5, coutin mutant enzyme); 2.4 mM for D-glucose 6-phosphate (pH 7.5, smlA mutant enzyme)
Specific activity: metabolic activity in different strains, overview
Localisation: microsome
pH optimum: 7.5 (assay at)